MNXR190740: beta-ribofuranosylaminobenzene 5'-phosphate synthase

Reaction: 5-phospho-alpha-D-ribose 1-diphosphate (MNXM1104453) + 4-aminobenzoate (MNXM421) = 4-(B-D-ribofuranosyl)aminobenzene 5'-phosphate (MNXM114345) + diphosphate (MNXM11) + CO2 (MNXM13)
Not balanced or not checked.
Compounds:
- 5-phospho-alpha-D-ribose 1-diphosphate (MNXM1104453; chebi:58017), C5H8O14P3, charge -5, SMILES O=P([O-])([O-])OC[C@H]1O[C@H](OP(=O)([O-])OP(=O)([O-])[O-])[C@H](O)[C@@H]1O
- 4-aminobenzoate (MNXM421; chebi:17836), C7H6NO2, charge -1, SMILES NC1=CC=C(C(=O)[O-])C=C1
- 4-(B-D-ribofuranosyl)aminobenzene 5'-phosphate (MNXM114345; biggM:Brfap)
- diphosphate (MNXM11; chebi:33019), HO7P2, charge -3, SMILES [H]OP(=O)([O-])OP(=O)([O-])[O-]
- CO2 (MNXM13; chebi:16526), CO2, charge 0, SMILES O=C=O

The same reaction in each source database:
- BiGG BRFAPS: CO2 CO2 + Diphosphate + 4-(B-D-ribofuranosyl)aminobenzene 5'-phosphate = 4-Aminobenzoate + H+ + 5-Phospho-alpha-D-ribose 1-diphosphate
- ModelSEED rxn10446 (beta-ribofuranosylaminobenzene 5'-phosphate synthase; BRFAPS): PRPP + ABEE = CO2 + PPi + 4-(B-D-ribofuranosyl)aminobenzene 5'-phosphate
